Enzyme: PHF20
Organism: Homo sapiens
Modification: acetylation
Protein name: PHD finger protein 20

Substrates and sites (the sources may list a subunit or partner of the modifying enzyme):
1. H4C14: Lys9 [SIGNOR; PMID 20018852]; Lys17 [SIGNOR; PMID 16227571, 20018852]